A biochemical reaction

Equation:
Oleoyl-CoA + 2 Ferrocytochrome b5 + Oxygen + 2 H+ <=> Linoleoyl-CoA + 2 Ferricytochrome b5 + 2 H2O

Compounds:
  H2O (C00001, H2O)
  Oxygen (C00007, O2)
  H+ (C00080, H)
  Oleoyl-CoA (C00510, C39H68N7O17P3S)
  Ferricytochrome b5 (C00996)
  Ferrocytochrome b5 (C00999)
  Linoleoyl-CoA (C02050, C39H66N7O17P3S)

Substrate-product pairs:
  Oleoyl-CoA / Linoleoyl-CoA (RC00917)

Pathways:
  Biosynthesis of unsaturated fatty acids (map01040)
  Fatty acid metabolism (map01212)

This reaction is oleoyl-CoA,ferrocytochrome-b5:oxygen oxidoreductase (12,13 cis-dehydrogenating).
KEGG reaction R11043

Enzymes:
  acyl-CoA (9+3)-desaturase (EC 1.14.19.6)

Orthologs:
  omega-6 fatty acid desaturase / acyl-lipid omega-6 desaturase (Delta-12 desaturase) (FAD2, K10256): Arabidopsis FAD2

Cross-references:
  RHEA: 25859
